# abca
Organism: Homo sapiens
Source: Almen2009, functional category of intercellular communication
Parent category: transporter

Members (6):
1. ABCA10, ABCA13, ABCA6, ABCA7, ABCA8, ABCA9